TEAD4: pathway-derived functional interactions
Reactome functional interaction network. Organism: Homo sapiens.

- TEAD4 is acted on by [expression control] E2F1.
- TEAD4 is functionally linked, without direction, to [same complex, same reaction, shared input] RUNX3, WWTR1, YAP1.
- TEAD4 is functionally linked, without direction, to [same complex, shared input] FOXH1, SMAD2, SMAD3, TBXT.
- TEAD4 is functionally linked, without direction, to [same reaction, shared input] TEAD1, TEAD2, TEAD3.